A human disease entry

[Genes]
  (LPRS3) TLR2 (toll like receptor 2)
  (LPRS4) LTA (lymphotoxin alpha)
  (LPRS5) TLR1 (toll like receptor 1)

[Pathogens]
  Mycobacterium leprae (from India)
  Mycobacterium leprae (from Brazil)
  Mycobacterium lepromatosis

[Pathways]
  Antigen processing and presentation (hsa04612)
  Natural killer cell mediated cytotoxicity (hsa04650)
  Toll-like receptor signaling pathway (hsa04620)
  Cytokine-cytokine receptor interaction (hsa04060)
  Protein processing in endoplasmic reticulum (hsa04141)

[Networks]
  TLR signaling (nt06517)

[Drugs]
  Dapsone

The disease described above: Leprosy
KEGG disease H00344
Also called: Hansen disease
Category: Bacterial infectious disease

Leprosy, also called Hansen's disease, is a chronic infection caused by Mycobacterium leprae (M. leprae) and the more recently discovered Mycobacterium lepromatosis (M. lepromatosis). It primarily affects peripheral nerves, skin and mucosa particularly the upper respiratory tract.

[Classification]
  Human diseases in ICD-11 classification > 01 Certain infectious or parasitic diseases > Mycobacterial diseases > 1B20  Leprosy
  Pathway-based classification of diseases > Immune system > nt06517  TLR signaling
  Genome-based classification of infectious diseases > Bacterial infections > Infections caused by actinobacteria

[Cross-references]
  ICD-11: 1B20
  MeSH: D007918
  OMIM: 609888 246300 610988 613223
  MedlinePlus: 001347

[References]
  Rodrigues LC and Lockwood DNj. Leprosy now: epidemiology, progress, challenges, and research gaps. Lancet Infect Dis 11:464-70 (2011) PMID:21616456 [description, drug, marker]
  Ploemacher T et al. Reservoirs and transmission routes of leprosy; A systematic review. PLoS Negl Trop Dis 14:e0008276 (2020) doi:10.1371/journal.pntd.0008276
  Malhotra D et al. TLR2 Arg677Trp polymorphism in leprosy: revisited. Hum Genet 116:413-5 (2005) PMID:15726416 [TLR2]
  Alcais A et al. Stepwise replication identifies a low-producing lymphotoxin-alpha allele as a major risk factor for early-onset leprosy. Nat Genet 39:517-22 (2007) PMID:17353895 [LTA]
  Johnson CM et al. Cutting edge: A common polymorphism impairs cell surface trafficking and functional responses of TLR1 but protects against leprosy. J Immunol 178:7520-4 (2007) PMID:17548585 [TLR1]
  Mira MT et al. Susceptibility to leprosy is associated with PARK2 and PACRG. Nature 427:636-40 (2004) PMID:14737177 [PRKN]
  Geluk A and Ottenhoff TH. HLA and leprosy in the pre and postgenomic eras. Hum Immunol 67:439-45 (2006) PMID:16728267 [HLA]
